EC 2.4.2.10: orotate phosphoribosyltransferase (BRENDA) (part 3 of 3)
Reaction: orotidine 5'-phosphate + diphosphate = Orotate + 5-phospho-alpha-D-ribose 1-diphosphate

Breda, A.; MacHado, P.; Rosado, L.; Souto, A.; Santos, D.; Basso, L. Pyrimidin-2(1H)-ones based inhibitors of Mycobacterium tuberculosis orotate phosphoribosyltransferase (2012), Eur. J. Med. Chem., 54, 113-122.
Organisms: Mycobacterium tuberculosis
Substrates and products: orotate + 5-phospho-alpha-D-ribose 1-diphosphate -> orotidine 5'-phosphate + diphosphate
Metals and ions: Mg2+
Inhibitors (-): 2,6-dihydroxypyridine-4-carboxylic acid (competitive to orotate, uncompetitive to 5-phospho-alpha-D-ribose 1-diphosphate); 3-(2-hydroxybenzylidene)-2,6-dioxo-1,2,3,6-tetrahydropyridine-4-carboxylic acid (competitive to orotate, uncompetitive to 5-phospho-alpha-D-ribose 1-diphosphate); 3-benzylidene-2,6-dioxo-1,2,3,6-tetrahydropyridine-4-carboxylic acid (competitive to orotate, uncompetitive to 5-phospho-alpha-D-ribose 1-diphosphate); 6-hydroxy-5-((2-hydroxyethylamino)methyl)-2-oxo-1,2-dihydropyridine-4-carboxylic acid (competitive to orotate, uncompetitive to 5-phospho-alpha-D-ribose 1-diphosphate)
Ki: 0.00019 mM for 3-benzylidene-2,6-dioxo-1,2,3,6-tetrahydropyridine-4-carboxylic acid (competitive to orotate, pH 8.0, 25°C); 0.00025 mM for 2,6-dihydroxypyridine-4-carboxylic acid (competitive to orotate, pH 8.0, 25°C); 0.0062 mM for 6-hydroxy-5-((2-hydroxyethylamino)methyl)-2-oxo-1,2-dihydropyridine-4-carboxylic acid (competitive to orotate, pH 8.0, 25°C); 0.0065 mM for 3-benzylidene-2,6-dioxo-1,2,3,6-tetrahydropyridine-4-carboxylic acid (uncompetitive to 5-phospho-alpha-D-ribose 1-diphosphate, pH 8.0, 25°C); 0.0074 mM for 3-(2-hydroxybenzylidene)-2,6-dioxo-1,2,3,6-tetrahydropyridine-4-carboxylic acid (competitive to orotate, pH 8.0, 25°C); 0.0082 mM for 2,6-dihydroxypyridine-4-carboxylic acid (uncompetitive to 5-phospho-alpha-D-ribose 1-diphosphate, pH 8.0, 25°C); 0.0135 mM for 6-hydroxy-5-((2-hydroxyethylamino)methyl)-2-oxo-1,2-dihydropyridine-4-carboxylic acid (uncompetitive to 5-phospho-alpha-D-ribose 1-diphosphate, pH 8.0, 25°C); 0.014 mM for 3-(2-hydroxybenzylidene)-2,6-dioxo-1,2,3,6-tetrahydropyridine-4-carboxylic acid (uncompetitive to 5-phospho-alpha-D-ribose 1-diphosphate, pH 8.0, 25°C)
Names used: orotate phosphoribosyltransferase

Zhang, Y.; Deng, H.; Schramm, V. Leaving group activation and pyrophosphate ionic state at the catalytic site of plasmodium falciparum orotate phosphoribosyltransferase (2010), J. Am. Chem. Soc., 132, 17023-17031.
Organisms: Plasmodium falciparum
Substrates and products: orotidine 5'-phosphate + diphosphate <=> orotate + 5-phospho-alpha-D-ribose 1-diphosphate
Metals and ions: Mg2+
KM: 0.0037 mM for orotidine 5'-phosphate (pH not specified in the publication, temperature not specified in the publication)
Cloning: expressed in Escherichia coli
Names used: orotate phosphoribosyltransferase

Zhang, Y.; Schramm, V. Pyrophosphate interactions at the transition states of plasmodium falciparum and human orotate phosphoribosyltransferases (2010), J. Am. Chem. Soc., 132, 8787-8794.
Organisms: Homo sapiens, Plasmodium falciparum
Substrates and products: orotidine + diphosphate -> orotate + alpha-D-ribose 1-diphosphate [Homo sapiens, Plasmodium falciparum]; orotidine 5'-phosphate + diphosphate -> orotate + 5-phospho-alpha-D-ribose 1-diphosphate [Homo sapiens, Plasmodium falciparum]
Metals and ions: Mg2+ [Homo sapiens, Plasmodium falciparum]
KM: 0.0015 mM for orotidine 5'-phosphate (pH 8.0, 25°C) [Homo sapiens]; 0.0037 mM for orotidine 5'-phosphate (pH 8.0, 25°C) [Plasmodium falciparum]; 0.091 mM for Orotidine (pH 8.0, 25°C) [Homo sapiens]; 0.096 mM for Orotidine (pH 8.0, 25°C) [Plasmodium falciparum]
kcat: 0.024 s-1 for Orotidine (pH 8.0, 25°C) [Homo sapiens]; 0.042 s-1 for Orotidine (pH 8.0, 25°C) [Plasmodium falciparum]
kcat/KM: 0.26 mM-1 s-1 for Orotidine (pH 8.0, 25°C) [Homo sapiens]; 0.44 mM-1 s-1 for Orotidine (pH 8.0, 25°C) [Plasmodium falciparum]
Cloning: expressed in Escherichia coli [Homo sapiens, Plasmodium falciparum]
Names used: orotate phosphoribosyltransferase [Homo sapiens, Plasmodium falciparum]

Breda, A.; Rosado, L.; Lorenzini, D.; Basso, L.; Santos, D. Molecular, kinetic and thermodynamic characterization of Mycobacterium tuberculosis orotate phosphoribosyltransferase (2012), Mol. Biosyst., 8, 572-586.
Organisms: Mycobacterium tuberculosis, Mycobacterium tuberculosis H37Rv
Protein: pyrE (P9WHK9) [Mycobacterium tuberculosis, Mycobacterium tuberculosis H37Rv]
Substrates and products: orotate + 5-phospho-alpha-D-ribose 1-diphosphate <=> orotidine 5'-phosphate + diphosphate [Mycobacterium tuberculosis, Mycobacterium tuberculosis H37Rv]; orotidine 5'-phosphate + diphosphate <=> orotate + 5-phospho-alpha-D-ribose 1-diphosphate [Mycobacterium tuberculosis, Mycobacterium tuberculosis H37Rv]
Metals and ions: Mg2+ [Mycobacterium tuberculosis]
Inhibitors (-): diphosphate (product inhibition) [Mycobacterium tuberculosis]; orotidine 5'-phosphate (product inhibition) [Mycobacterium tuberculosis]
Ki: 0.00044 mM for orotidine 5'-phosphate (mixed type inhibition, 5-phospho-alpha-D-ribose 1-diphosphate varied substrate, orotate unsaturated, pH 8.0, 25°C) [Mycobacterium tuberculosis]; 0.001 mM for orotidine 5'-phosphate (mixed type inhibition, 5-phospho-alpha-D-ribose 1-diphosphate varied substrate, orotate saturated, pH 8.0, 25°C) [Mycobacterium tuberculosis]; 0.0074 mM for orotidine 5'-phosphate (mixed type inhibition, orotate varied substrate, 5-phospho-alpha-D-ribose 1-diphosphate unsaturated, pH 8.0, 25°C) [Mycobacterium tuberculosis]; 0.026 mM for diphosphate (mixed type inhibition, 5-phospho-alpha-D-ribose 1-diphosphate varied substrate, orotate unsaturated, pH 8.0, 25°C) [Mycobacterium tuberculosis]; 0.029 mM for diphosphate (mixed type inhibition, orotate varied substrate, 5-phospho-alpha-D-ribose 1-diphosphate unsaturated, pH 8.0, 25°C) [Mycobacterium tuberculosis]; 0.035 mM for orotidine 5'-phosphate (noncompetitive, orotate varied substrate, 5-phospho-alpha-D-ribose 1-diphosphate saturated, pH 8.0, 25°C) [Mycobacterium tuberculosis]; 0.108 mM for diphosphate (noncompetitive, 5-phospho-alpha-D-ribose 1-diphosphate varied substrate, orotate saturated, pH 8.0, 25°C) [Mycobacterium tuberculosis]; 0.209 mM for diphosphate (mixed type inhibition, orotate varied substrate, 5-phospho-alpha-D-ribose 1-diphosphate saturated, pH 8.0, 25°C) [Mycobacterium tuberculosis]
KM: 0.0026 mM for orotidine 5'-phosphate (ping-pong mechanism, pH 8.0, 25°C) [Mycobacterium tuberculosis]; 0.009 mM for 5-phospho-alpha-D-ribose 1-diphosphate (ordered mechanism, pH 8.0, 25°C) [Mycobacterium tuberculosis]; 0.0094 mM for Orotate (ordered mechanism, pH 8.0, 25°C) [Mycobacterium tuberculosis]; 0.01 mM for Orotate (ping-pong mechanism, pH 8.0, 25°C) [Mycobacterium tuberculosis]; 0.016 mM for diphosphate (ping-pong mechanism, pH 8.0, 25°C) [Mycobacterium tuberculosis]; 0.096 mM for 5-phospho-alpha-D-ribose 1-diphosphate (ping-pong mechanism, pH 8.0, 25°C) [Mycobacterium tuberculosis]
kcat: 0.28 s-1 for diphosphate (ping-pong mechanism, pH 8.0, 25°C) [Mycobacterium tuberculosis]; 0.28 s-1 for orotidine 5'-phosphate (ping-pong mechanism, pH 8.0, 25°C) [Mycobacterium tuberculosis]; 0.6 s-1 for Orotate (ordered mechanism, pH 8.0, 25°C) [Mycobacterium tuberculosis]; 0.61 s-1 for Orotate (ping-pong mechanism, pH 8.0, 25°C) [Mycobacterium tuberculosis]
kcat/KM: 6 mM-1 s-1 for 5-phospho-alpha-D-ribose 1-diphosphate (ping-pong mechanism, pH 8.0, 25°C) [Mycobacterium tuberculosis]; 6.6 mM-1 s-1 for 5-phospho-alpha-D-ribose 1-diphosphate (ordered mechanism, pH 8.0, 25°C) [Mycobacterium tuberculosis]; 10 mM-1 s-1 for diphosphate (ping-pong mechanism, pH 8.0, 25°C) [Mycobacterium tuberculosis]; 60 mM-1 s-1 for Orotate (ping-pong mechanism, pH 8.0, 25°C) [Mycobacterium tuberculosis]; 64 mM-1 s-1 for Orotate (ordered mechanism, pH 8.0, 25°C) [Mycobacterium tuberculosis]; 100 mM-1 s-1 for orotidine 5'-phosphate (ping-pong mechanism, pH 8.0, 25°C) [Mycobacterium tuberculosis]
Specific activity: 105 µmol/min/mg (pH 8.0, 25°C) [Mycobacterium tuberculosis]
Subunits: homodimer (2 * 20000, SDS-PAGE, gel filtration; 2 * 18761, mass spectrometry, gel filtration) [Mycobacterium tuberculosis]
Molecular weight: 18761 Da (2 * 20000, SDS-PAGE, gel filtration; 2 * 18761, mass spectrometry, gel filtration) [Mycobacterium tuberculosis]; 20000 Da (2 * 20000, SDS-PAGE, gel filtration; 2 * 18761, mass spectrometry, gel filtration) [Mycobacterium tuberculosis]; 38000 Da (gel filtration) [Mycobacterium tuberculosis]
Storage: -80°C, stable up to 12 months, 5% glycerol, pH 8.0 [Mycobacterium tuberculosis]
Cloning: expressed in Escherichia coli BL21(DE3) [Mycobacterium tuberculosis]
Purification: anion exchange chromatography, gel filtration, hydrophobic interaction chromatography [Mycobacterium tuberculosis]
Names used: orotate phosphoribosyltransferase [Mycobacterium tuberculosis]

Kumar, S.; Krishnamoorthy, K.; Mudeppa, D.G.; Rathod, P.K. Structure of Plasmodium falciparum orotate phosphoribosyltransferase with autologous inhibitory protein-protein interactions (2015), Acta Crystallogr. Sect. F, 71, 600-608.
Organisms: Plasmodium falciparum
Protein: oprt (Q8N0R1)
Natural substrates and products: orotate + 5-phospho-alpha-D-ribose 1-diphosphate <=> orotidine 5'-phosphate + diphosphate
Metals and ions: Mg2+ (required)
Subunits: homodimer (x-ray crystallography)
Crystal structure: hanging drop vapor diffusion method, using 100 mM ammonium sulfate, 30% (w/v) PEG 3350, at 4°C
Cloning: expressed in Escherichia coli JW3617(DE3) cells
Purification: HisTrap column chromatography, HiTrap Q-Sepharose column chromatography, and S200 XK gel filtration
Names used: OPRTase

Qi, Z.; Liu, M.; Dong, Y.; Yang, J.; Zhang, H.; Zheng, X.; Zhang, Z. Orotate phosphoribosyl transferase MoPyr5 is involved in uridine 5-phosphate synthesis and pathogenesis of Magnaporthe oryzae (2016), Appl. Microbiol. Biotechnol., 100, 3655-3666.
Organisms: Pyricularia oryzae, Pyricularia oryzae ATCC MYA-4617
Protein: MGG_07135 (G4MT58) [Pyricularia oryzae, Pyricularia oryzae ATCC MYA-4617]
Natural substrates and products: orotate + 5-phospho-alpha-D-ribose 1-diphosphate -> orotidine 5'-phosphate + diphosphate [Pyricularia oryzae, Pyricularia oryzae ATCC MYA-4617]
Function: physiological function (the enzyme is required for mycelial growth, appressorial turgor pressure and penetration into plant tissues, invasive hyphal growth, and pathogenicity) [Pyricularia oryzae]
Cloning: expressed in Saccharomyces cerevisiae strain YGL268w [Pyricularia oryzae]
Names used: OPRTase [Pyricularia oryzae]; orotate phosphoribosyl transferase [Pyricularia oryzae]; Pyr5 [Pyricularia oryzae]

Imprasittichail, W.; Roytrakul, S.; Krungkrai, S.R.; Krungkrail, J. A unique insertion of low complexity amino acid sequence underlies protein-protein interaction in human malaria parasite orotate phosphoribosyltransferase and orotidine 5-monophosphate decarboxylase (2014), Asian Pac. J. Trop. Med., 7, 184-192.
Organisms: Plasmodium falciparum
Protein: oprt (Q8N0R1)
Natural substrates and products: orotate + 5-phospho-alpha-D-ribose 1-diphosphate -> orotidine 5'-phosphate + diphosphate
Subunits: homodimer (2 * 33000, SDS-PAGE. Orotate phosphoribosyltransferase and orotidine 5'-monophosphate decarboxylase exist physically as a heterotetrameric enzyme complex containing two subunits of each enzyme)
Molecular weight: 33000 Da (2 * 33000, SDS-PAGE. Orotate phosphoribosyltransferase and orotidine 5-monophosphate decarboxylase exist physically as a heterotetrameric enzyme complex containing two subunits of each enzyme); 67000 Da (gel filtration)
Cloning: expressed in Escherichia coli M15[pREP4]cells
Purification: Ni-NTA column chromatography
Names used: OPRT

Hozumi, Y.; Tanaka, T.; Nakano, T.; Matsui, H.; Nasu, T.; Koike, S.; Kakehata, S.; Ito, T.; Goto, K. Orotate phosphoribosyltransferase localizes to the Golgi complex and its expression levels affect the sensitivity to anti-cancer drug 5-fluorouracil (2015), Biomed. Res., 36, 403-409.
Organisms: Homo sapiens
Natural substrates and products: orotate + 5-phospho-alpha-D-ribose 1-diphosphate -> orotidine 5'-phosphate + diphosphate
Substrates and products: 5-fluorouracil + 5-phospho-alpha-D-ribose 1-diphosphate -> 5-fluorouridine 5'-phosphate + diphosphate
Localisation: Golgi apparatus
Source tissue: HEK-293 cell; HeLa cell
Molecular weight: 52000 Da (gel filtration)
Cloning: expressed in COS-7 cells
Purification: glutathione-Sepharose column chromatography
Names used: OPRT

Subrahmanyeswara Rao, N.; Deshpande, P. An organism-independent unified model for activity of orotate phosphoribosyltransferases for orotidine monophosphate synthesis (2015), Chem. Eng. Sci., 128, 109-118.
Organisms: Mycobacterium tuberculosis, Plasmodium falciparum, Saccharomyces cerevisiae, Salmonella enterica subsp. enterica serovar Typhimurium
Natural substrates and products: orotate + 5-phospho-alpha-D-ribose 1-diphosphate <=> orotidine 5'-phosphate + diphosphate [Salmonella enterica subsp. enterica serovar Typhimurium, Saccharomyces cerevisiae, Mycobacterium tuberculosis, Plasmodium falciparum]
Names used: OPRT [Salmonella enterica subsp. enterica serovar Typhimurium, Saccharomyces cerevisiae, Mycobacterium tuberculosis, Plasmodium falciparum]

Surekha, K.; Prabhu, D.; Richard, M.; Nachiappan, M.; Biswal, J.; Jeyakanthan, J. Investigation of vital pathogenic target orotate phosphoribosyltransferases (OPRTase) from Thermus thermophilus HB8: Phylogenetic and molecular modeling approach (2016), Gene, 583, 102-111.
Organisms: Thermus thermophilus, Thermus thermophilus HB8 / ATCC 27634 / DSM 579
Protein: pyrE (Q5SHI8) [Thermus thermophilus, Thermus thermophilus HB8 / ATCC 27634 / DSM 579]
Natural substrates and products: orotate + 5-phospho-alpha-D-ribose 1-diphosphate -> orotidine 5'-phosphate + diphosphate [Thermus thermophilus, Thermus thermophilus HB8 / ATCC 27634 / DSM 579]
Names used: OPRTase [Thermus thermophilus]

Zhang, Y.; Evans, G.B.; Clinch, K.; Crump, D.R.; Harris, L.D.; Froehlich, R.F.; Tyler, P.C.; Hazleton, K.Z.; Cassera, M.B.; Schramm, V.L. Transition state analogues of Plasmodium falciparum and human orotate phosphoribosyltransferases (2013), J. Biol. Chem., 288, 34746-34754.
Organisms: Homo sapiens, Plasmodium falciparum
Natural substrates and products: orotate + 5-phospho-alpha-D-ribose 1-diphosphate -> orotidine 5'-phosphate + diphosphate [Homo sapiens, Plasmodium falciparum]
Inhibitors (-): (1R,3R,4R)-3-hydroxy-4-(hydroxymethyl)-1-[(4-nitrophenyl)methyl]pyrrolidin-1-ium [Homo sapiens, Plasmodium falciparum]; (1S,3R,4R)-3-hydroxy-4-(hydroxymethyl)-1-[2-(4-nitrophenyl)ethyl]pyrrolidin-1-ium [Homo sapiens, Plasmodium falciparum]; (2R,3R,4S)-1-[2-(5-bromo-2,4-dioxo-3,4-dihydropyrimidin-1(2H)-yl)ethyl]-3,4-dihydroxy-2-(hydroxymethyl)pyrrolidin-1-ium [Homo sapiens, Plasmodium falciparum]; (2R,3R,4S)-1-[2-(6-carboxy-2,4-dioxo-3,4-dihydropyrimidin-1(2H)-yl)ethyl]-3,4-dihydroxy-2-(hydroxymethyl)pyrrolidin-1-ium [Homo sapiens, Plasmodium falciparum]; (2R,3S)-3-hydroxy-2-(hydroxymethyl)-5-(4-nitrophenyl)pyrrolidin-1-ium [Homo sapiens, Plasmodium falciparum]; (2S,3S,4R,5R)-2-[(5-bromo-2,4-dioxo-3,4-dihydropyrimidin-1(2H)-yl)methyl]-3,4-dihydroxy-5-(hydroxymethyl)pyrrolidin-1-ium [Homo sapiens, Plasmodium falciparum]; (2S,3S,4R,5R)-2-[(6-cyano-2,4-dioxo-3,4-dihydropyrimidin-1(2H)-yl)methyl]-3,4-dihydroxy-5-(hydroxymethyl)pyrrolidin-1-ium [Homo sapiens, Plasmodium falciparum]; (3R,4R)-1-[(6-carboxy-2,4-dioxo-1,2,3,4-tetrahydropyrimidin-5-yl)methyl]-3-hydroxy-4-(hydroxymethyl)pyrrolidin-1-ium [Homo sapiens, Plasmodium falciparum]; (3R,4R)-1-[2-(5-bromo-2,4-dioxo-3,4-dihydropyrimidin-1(2H)-yl)ethyl]-3-hydroxy-4-(hydroxymethyl)pyrrolidin-1-ium [Homo sapiens, Plasmodium falciparum]; (7R,8R,9S,9aS)-8,9-dihydroxy-7-(hydroxymethyl)-8,9,9a,10-tetrahydro-7H-pyrrolo[1',2':4,5]pyrazino[1,2-c]pyrimidine-1,3,5(2H)-trione [Homo sapiens, Plasmodium falciparum]; 1,3-dihydroxy-N-[(4-nitrophenyl)methyl]propan-2-aminium [Homo sapiens, Plasmodium falciparum]; 1,3-dihydroxy-N-[2-(4-nitrophenyl)ethyl]propan-2-aminium [Homo sapiens, Plasmodium falciparum]; 1-[(6-carboxy-2,4-dioxo-1,2,3,4-tetrahydropyrimidin-5-yl)methyl]pyrrolidin-1-ium [Homo sapiens, Plasmodium falciparum]; 4-nitrophenyl beta-D-ribose [Homo sapiens, Plasmodium falciparum]; 4-nitrophenyl beta-D-ribose 5'-phosphate [Homo sapiens, Plasmodium falciparum]; [(2R,3R,4S,5S)-5-(4-carboxypyridin-3-yl)-3,4-dihydroxypyrrolidin-1-ium-2-yl]methyl hydrogen phosphate [Homo sapiens, Plasmodium falciparum]; [(2R,3R,4S,5S)-5-[(5-bromo-2,4-dioxo-3,4-dihydropyrimidin-1(2H)-yl)methyl]-3,4-dihydroxypyrrolidin-1-ium-2-yl]methyl hydrogen phosphate [Homo sapiens, Plasmodium falciparum]; [(2R,3R,4S,5S)-5-[(6-cyano-2,4-dioxo-3,4-dihydropyrimidin-1(2H)-yl)methyl]-3,4-dihydroxypyrrolidin-1-ium-2-yl]methyl hydrogen phosphate [Homo sapiens, Plasmodium falciparum]; [(3R,4R)-1-[(6-carboxy-2,4-dioxo-1,2,3,4-tetrahydropyrimidin-5-yl)methyl]-4-hydroxypyrrolidin-1-ium-3-yl]methyl hydrogen phosphate [Homo sapiens, Plasmodium falciparum]; [(7R,8R,9S,9aS)-8,9-dihydroxy-1,3,5-trioxo-1,2,3,5,8,9,9a,10-octahydro-7H-pyrrolo[1',2':4,5]pyrazino[1,2-c]pyrimidin-7-yl]methyl hydrogen phosphate [Homo sapiens, Plasmodium falciparum]
Ki: 0.00004 mM for 4-nitrophenyl beta-D-ribose 5'-phosphate (at pH 8.0 and 25°C) [Plasmodium falciparum]; 0.000041 mM for 4-nitrophenyl beta-D-ribose 5'-phosphate (at pH 8.0 and 25°C) [Homo sapiens]; 0.00012 mM for 4-nitrophenyl beta-D-ribose (at pH 8.0 and 25°C) [Homo sapiens]; 0.00019 mM for 4-nitrophenyl beta-D-ribose (at pH 8.0 and 25°C) [Plasmodium falciparum]; 0.08 mM for (2R,3R,4S)-1-[2-(5-bromo-2,4-dioxo-3,4-dihydropyrimidin-1(2H)-yl)ethyl]-3,4-dihydroxy-2-(hydroxymethyl)pyrrolidin-1-ium (at pH 8.0 and 25°C) [Homo sapiens]; 0.083 mM for (3R,4R)-1-[(6-carboxy-2,4-dioxo-1,2,3,4-tetrahydropyrimidin-5-yl)methyl]-3-hydroxy-4-(hydroxymethyl)pyrrolidin-1-ium (at pH 8.0 and 25°C) [Homo sapiens]; 0.09 mM for [(7R,8R,9S,9aS)-8,9-dihydroxy-1,3,5-trioxo-1,2,3,5,8,9,9a,10-octahydro-7H-pyrrolo[1',2':4,5]pyrazino[1,2-c]pyrimidin-7-yl]methyl hydrogen phosphate (at pH 8.0 and 25°C) [Homo sapiens]; 0.11 mM for (7R,8R,9S,9aS)-8,9-dihydroxy-7-(hydroxymethyl)-8,9,9a,10-tetrahydro-7H-pyrrolo[1',2':4,5]pyrazino[1,2-c]pyrimidine-1,3,5(2H)-trione (at pH 8.0 and 25°C) [Homo sapiens]; 0.12 mM for 1,3-dihydroxy-N-[2-(4-nitrophenyl)ethyl]propan-2-aminium (at pH 8.0 and 25°C) [Homo sapiens]; 0.14 mM for [(2R,3R,4S,5S)-5-[(6-cyano-2,4-dioxo-3,4-dihydropyrimidin-1(2H)-yl)methyl]-3,4-dihydroxypyrrolidin-1-ium-2-yl]methyl hydrogen phosphate (at pH 8.0 and 25°C) [Homo sapiens]; 0.15 mM for 1,3-dihydroxy-N-[(4-nitrophenyl)methyl]propan-2-aminium (at pH 8.0 and 25°C) [Homo sapiens]; 0.17 mM for [(7R,8R,9S,9aS)-8,9-dihydroxy-1,3,5-trioxo-1,2,3,5,8,9,9a,10-octahydro-7H-pyrrolo[1',2':4,5]pyrazino[1,2-c]pyrimidin-7-yl]methyl hydrogen phosphate (at pH 8.0 and 25°C) [Plasmodium falciparum]; 0.2 mM for [(2R,3R,4S,5S)-5-[(5-bromo-2,4-dioxo-3,4-dihydropyrimidin-1(2H)-yl)methyl]-3,4-dihydroxypyrrolidin-1-ium-2-yl]methyl hydrogen phosphate (at pH 8.0 and 25°C) [Homo sapiens]; 0.2 mM for (1R,3R,4R)-3-hydroxy-4-(hydroxymethyl)-1-[(4-nitrophenyl)methyl]pyrrolidin-1-ium (at pH 8.0 and 25°C) [Homo sapiens]; 0.22 mM for (3R,4R)-1-[(6-carboxy-2,4-dioxo-1,2,3,4-tetrahydropyrimidin-5-yl)methyl]-3-hydroxy-4-(hydroxymethyl)pyrrolidin-1-ium (at pH 8.0 and 25°C) [Plasmodium falciparum]; 0.23 mM for (2R,3S)-3-hydroxy-2-(hydroxymethyl)-5-(4-nitrophenyl)pyrrolidin-1-ium (at pH 8.0 and 25°C) [Homo sapiens]; 0.23 mM for (1S,3R,4R)-3-hydroxy-4-(hydroxymethyl)-1-[2-(4-nitrophenyl)ethyl]pyrrolidin-1-ium (at pH 8.0 and 25°C) [Homo sapiens]; 0.24 mM for [(3R,4R)-1-[(6-carboxy-2,4-dioxo-1,2,3,4-tetrahydropyrimidin-5-yl)methyl]-4-hydroxypyrrolidin-1-ium-3-yl]methyl hydrogen phosphate (at pH 8.0 and 25°C) [Homo sapiens]; 0.25 mM for 1-[(6-carboxy-2,4-dioxo-1,2,3,4-tetrahydropyrimidin-5-yl)methyl]pyrrolidin-1-ium (at pH 8.0 and 25°C) [Homo sapiens]; 0.27 mM for (7R,8R,9S,9aS)-8,9-dihydroxy-7-(hydroxymethyl)-8,9,9a,10-tetrahydro-7H-pyrrolo[1',2':4,5]pyrazino[1,2-c]pyrimidine-1,3,5(2H)-trione (at pH 8.0 and 25°C) [Plasmodium falciparum]; 0.27 mM for (2R,3R,4S)-1-[2-(5-bromo-2,4-dioxo-3,4-dihydropyrimidin-1(2H)-yl)ethyl]-3,4-dihydroxy-2-(hydroxymethyl)pyrrolidin-1-ium (at pH 8.0 and 25°C) [Plasmodium falciparum]; 0.29 mM for (2R,3R,4S)-1-[2-(6-carboxy-2,4-dioxo-3,4-dihydropyrimidin-1(2H)-yl)ethyl]-3,4-dihydroxy-2-(hydroxymethyl)pyrrolidin-1-ium (at pH 8.0 and 25°C) [Homo sapiens]; 0.3 mM for (2S,3S,4R,5R)-2-[(6-cyano-2,4-dioxo-3,4-dihydropyrimidin-1(2H)-yl)methyl]-3,4-dihydroxy-5-(hydroxymethyl)pyrrolidin-1-ium (at pH 8.0 and 25°C) [Plasmodium falciparum]; 0.35 mM for (2S,3S,4R,5R)-2-[(5-bromo-2,4-dioxo-3,4-dihydropyrimidin-1(2H)-yl)methyl]-3,4-dihydroxy-5-(hydroxymethyl)pyrrolidin-1-ium (at pH 8.0 and 25°C) [Plasmodium falciparum]; 0.35 mM for [(2R,3R,4S,5S)-5-[(6-cyano-2,4-dioxo-3,4-dihydropyrimidin-1(2H)-yl)methyl]-3,4-dihydroxypyrrolidin-1-ium-2-yl]methyl hydrogen phosphate (at pH 8.0 and 25°C) [Plasmodium falciparum]; 0.36 mM for (2S,3S,4R,5R)-2-[(6-cyano-2,4-dioxo-3,4-dihydropyrimidin-1(2H)-yl)methyl]-3,4-dihydroxy-5-(hydroxymethyl)pyrrolidin-1-ium (at pH 8.0 and 25°C) [Homo sapiens]; 0.37 mM for [(2R,3R,4S,5S)-5-[(5-bromo-2,4-dioxo-3,4-dihydropyrimidin-1(2H)-yl)methyl]-3,4-dihydroxypyrrolidin-1-ium-2-yl]methyl hydrogen phosphate (at pH 8.0 and 25°C) [Plasmodium falciparum]
Ki: 0.47 mM for 1-[(6-carboxy-2,4-dioxo-1,2,3,4-tetrahydropyrimidin-5-yl)methyl]pyrrolidin-1-ium (at pH 8.0 and 25°C) [Plasmodium falciparum]; 0.48 mM for (2R,3S)-3-hydroxy-2-(hydroxymethyl)-5-(4-nitrophenyl)pyrrolidin-1-ium (at pH 8.0 and 25°C) [Plasmodium falciparum]; 0.5 mM for [(3R,4R)-1-[(6-carboxy-2,4-dioxo-1,2,3,4-tetrahydropyrimidin-5-yl)methyl]-4-hydroxypyrrolidin-1-ium-3-yl]methyl hydrogen phosphate (at pH 8.0 and 25°C) [Plasmodium falciparum]; 0.5 mM for 1,3-dihydroxy-N-[(4-nitrophenyl)methyl]propan-2-aminium (at pH 8.0 and 25°C) [Plasmodium falciparum]; 0.51 mM for 1,3-dihydroxy-N-[2-(4-nitrophenyl)ethyl]propan-2-aminium (at pH 8.0 and 25°C) [Plasmodium falciparum]; 0.52 mM for (3R,4R)-1-[2-(5-bromo-2,4-dioxo-3,4-dihydropyrimidin-1(2H)-yl)ethyl]-3-hydroxy-4-(hydroxymethyl)pyrrolidin-1-ium (at pH 8.0 and 25°C) [Homo sapiens]; 0.53 mM for (2S,3S,4R,5R)-2-[(5-bromo-2,4-dioxo-3,4-dihydropyrimidin-1(2H)-yl)methyl]-3,4-dihydroxy-5-(hydroxymethyl)pyrrolidin-1-ium (at pH 8.0 and 25°C) [Homo sapiens]; 0.57 mM for (1S,3R,4R)-3-hydroxy-4-(hydroxymethyl)-1-[2-(4-nitrophenyl)ethyl]pyrrolidin-1-ium (at pH 8.0 and 25°C) [Plasmodium falciparum]; 0.69 mM for (2R,3R,4S)-1-[2-(6-carboxy-2,4-dioxo-3,4-dihydropyrimidin-1(2H)-yl)ethyl]-3,4-dihydroxy-2-(hydroxymethyl)pyrrolidin-1-ium (at pH 8.0 and 25°C) [Plasmodium falciparum]; 0.75 mM for (1R,3R,4R)-3-hydroxy-4-(hydroxymethyl)-1-[(4-nitrophenyl)methyl]pyrrolidin-1-ium (at pH 8.0 and 25°C) [Plasmodium falciparum]; 1.3 mM for (3R,4R)-1-[2-(5-bromo-2,4-dioxo-3,4-dihydropyrimidin-1(2H)-yl)ethyl]-3-hydroxy-4-(hydroxymethyl)pyrrolidin-1-ium (at pH 8.0 and 25°C) [Plasmodium falciparum]; 4.3 mM for [(2R,3R,4S,5S)-5-(4-carboxypyridin-3-yl)-3,4-dihydroxypyrrolidin-1-ium-2-yl]methyl hydrogen phosphate (at pH 8.0 and 25°C) [Homo sapiens]; 15.5 mM for [(2R,3R,4S,5S)-5-(4-carboxypyridin-3-yl)-3,4-dihydroxypyrrolidin-1-ium-2-yl]methyl hydrogen phosphate (at pH 8.0 and 25°C) [Plasmodium falciparum]
Cloning: expressed in Escherichia coli [Homo sapiens, Plasmodium falciparum]
Names used: OPRT [Homo sapiens, Plasmodium falciparum]

Paojinda, P.; Imprasittichai, W.; Krungkrai, S.R.; Palacpac, N.M.Q.; Horii, T.; Krungkrai, J. Bifunctional activity of fused Plasmodium falciparum orotate phosphoribosyltransferase and orotidine 5'-monophosphate decarboxylase (2018), Parasitol. Int., 67, 79-84 .
Organisms: Plasmodium falciparum
Protein: oprt (Q8N0R1)
Natural substrates and products: orotate + 5-phospho-alpha-D-ribose 1-diphosphate -> orotidine 5'-phosphate + diphosphate
Inhibitors (-): diphosphate (noncompetitive inhibition versus orotate, and noncompetitive versus 5-phospho-alpha-D-ribose 1-diphosphate with the bifunctional enzyme form, while competitive with the monofunctional and multienzyme form)
Ki: 0.001 mM for diphosphate (pH and temperature not specified in the publication, recombinant multienzyme complex, versus OPRT activity and substrate 5-phospho-alpha-D-ribose 1-diphosphate); 0.007 mM for diphosphate (pH and temperature not specified in the publication, recombinant multienzyme complex, versus OPRT activity and substrate orotate); 0.08 mM for diphosphate (pH and temperature not specified in the publication, recombinant monofunctional enzyme, versus OPRT activity and substrate orotate); 0.125 mM for diphosphate (pH and temperature not specified in the publication, recombinant monofunctional enzyme, versus OPRT activity and substrate 5-phospho-alpha-D-ribose 1-diphosphate); 1.006 mM for diphosphate (pH and temperature not specified in the publication, recombinant bifunctional enzyme, versus OPRT activity and substrate 5-phospho-alpha-D-ribose 1-diphosphate); 1.077 mM for diphosphate (pH and temperature not specified in the publication, recombinant bifunctional enzyme, versus OPRT activity and substrate orotate)
KM: Michaelis-Menten kinetics; 0.007 mM for Orotate (pH and temperature not specified in the publication, recombinant multienzyme complex, OPRT activity); 0.0079 mM for 5-phospho-alpha-D-ribose 1-diphosphate (pH and temperature not specified in the publication, recombinant multienzyme complex, OPRT activity); 0.0083 mM for Orotate (pH and temperature not specified in the publication, recombinant bifunctional enzyme, OPRT activity); 0.0093 mM for 5-phospho-alpha-D-ribose 1-diphosphate (pH and temperature not specified in the publication, recombinant bifunctional enzyme, OPRT activity); 0.0182 mM for Orotate (pH and temperature not specified in the publication, recombinant monofunctional enzyme, OPRT activity); 0.0286 mM for 5-phospho-alpha-D-ribose 1-diphosphate (pH and temperature not specified in the publication, recombinant monofunctional enzyme, OPRT activity)
kcat: 3.2 s-1 for 5-phospho-alpha-D-ribose 1-diphosphate (pH and temperature not specified in the publication, recombinant monofunctional enzyme, OPRT activity); 4.2 s-1 for Orotate (pH and temperature not specified in the publication, recombinant monofunctional enzyme, OPRT activity); 7.3 s-1 for Orotate (pH and temperature not specified in the publication, recombinant multienzyme complex, OPRT activity); 7.8 s-1 for 5-phospho-alpha-D-ribose 1-diphosphate (pH and temperature not specified in the publication, recombinant multienzyme complex, OPRT activity); 2972 s-1 for Orotate (pH and temperature not specified in the publication, recombinant bifunctional enzyme, OPRT activity); 3534 s-1 for 5-phospho-alpha-D-ribose 1-diphosphate (pH and temperature not specified in the publication, recombinant bifunctional enzyme, OPRT activity)
kcat/KM: 111.88 mM-1 s-1 for 5-phospho-alpha-D-ribose 1-diphosphate (pH and temperature not specified in the publication, recombinant monofunctional enzyme, OPRT activity); 230.8 mM-1 s-1 for Orotate (pH and temperature not specified in the publication, recombinant monofunctional enzyme, OPRT activity); 987.3 mM-1 s-1 for 5-phospho-alpha-D-ribose 1-diphosphate (pH and temperature not specified in the publication, recombinant multienzyme complex, OPRT activity); 1042.9 mM-1 s-1 for Orotate (pH and temperature not specified in the publication, recombinant multienzyme complex, OPRT activity); 358072 mM-1 s-1 for Orotate (pH and temperature not specified in the publication, recombinant bifunctional enzyme, OPRT activity); 380000 mM-1 s-1 for 5-phospho-alpha-D-ribose 1-diphosphate (pH and temperature not specified in the publication, recombinant bifunctional enzyme, OPRT activity)
Function: evolution (fusion of the last two enzymes in the pyrimidine biosynthetic pathway in the inversed order by having a C-terminal orotate phosphoribosyltransferase (OPRT) and an N-terminal orotidine 5'-monophosphate decarboxylase (OMPDC), as OMPDC-OPRT, are described in many organisms. During evolution a gene fusion (i.e., the new gene coding for hybrid protein) is the immediate form between a stand-alone gene of a monofunctional enzyme and a gene fission of multienzyme complex (i.e., single gene from multiple smaller coding segments) responsible for protein-protein interaction, in response to different allosteric controls)
Variants: construction of a chimeric fusion enzyme from the last two enzymes in the pyrimidine biosynthetic pathway in the inversed order by having a C-terminal orotate phosphoribosyltransferase (OPRT) and an N-terminal orotidine 5'-monophosphate decarboxylase (OMPDC) as OMPDC-OPRT in Plasmodium falciparum, the chimeric mutant acts as a bifunctional enzyme. The activitiy, although unstable, is stabilized by the substrate and product during purification and long-term storage. The kcat is selectively enhanced up to three orders of magnitude, while the Km is not much affected and remains at low micromolar levels when compared to the monofunctional enzymes. The fusion of the two enzymes creates a super-enzyme with perfect catalytic power and more flexibility
Subunits: dimer (2 * 33000, OPRT subunits, + 2 * 38000, OMPDC subunits, SDS-PAGE); three-dimensional structure of the bifunctional OMPDC-OPRT (residues 1-323 and 324-604, respectively) is predicted using the crystal structure of Leishmania donovani UMPS (PDB ID 3QW4) as template with OMPDC (residues 1-323) and OPRT (residues 387-604) in which residues 324-386 are not present in the homology model
Molecular weight: 158000 Da (recombinant bifunctional OMPDC-OPRT enzyme, gel filtration)
Storage: 4°C, purified recombinant bifunctional enzyme, stability property of both domains in the bifunctional enzyme in the absence or presence of 0.5 mM PRPP and 0.5 mM UMP: half-life of the OPRT activity is about 3-4 days and 3 weeks, respectively. The OMPDC activity is much more stable with half-life of about 3-4 weeks. 90% of the bifunctional protein, stored for 4 weeks, remains as a bifunctional protein band in SDS-PAGE and image analyses
Cloning: functional recombinant expression of the His-tagged chimeric fusion enzyme in Escherichia coli
Purification: recombinant His-tagged chimeric fusion enzyme from Escherichia coli by nickel affinity and anion exchange chromatography to near homogeneity
Names used: cf. EC 4.1.1.23; OPRT

Okuda, K.; Tatematsu, T.; Yano, M.; Nakamae, K.; Yamada, T.; Kasugai, T.; Nishida, T.; Sano, M.; Moriyama, S.; Haneda, H.; Kawano, O.; Sakane, T.; Oda, R.; Watanabe, T.; Nakanishi, R. The relationship between the expression of thymidylate synthase, dihydropyrimidine dehydrogenase, orotate phosphoribosyltransferase, excision repair cross-complementation group 1 and class III beta-tubulin, and the therapeutic effect of S-1 or carboplatin plus paclitaxel in nonx1esmallx1ecell lung cancer (2018), Mol. Clin. Oncol., 9, 21-29 .
Organisms: Homo sapiens
Source tissue: non-small cell lung cancer cell
Application: medicine (the expression of the enzyme shows no association with the overall survival or diseasex1efree survival, even in the patients who receive Sx1e1 adjuvant chemotherapy)
Names used: OPRT

Hamamoto, Y.; Takeoka, S.; Mouri, A.; Fukusumi, M.; Wakuda, K.; Ibe, T.; Honma, C.; Arimoto, Y.; Yamada, K.; Wagatsuma, M.; Tashiro, A.; Kamoshida, S.; Kamimura, M. Orotate phosphoribosyltransferase is overexpressed in malignant pleural mesothelioma Dramatically responds one case in high OPRT expression (2016), Rare Dis., 4, e1165909 .
Organisms: Homo sapiens
Expression: up-regulated (enzyme expression is extremely high in malignant pleural mesothelioma tumor tissue)
Source tissue: pleural mesothelioma cell
Names used: OPRT

Donini, S.; Ferraris, D.M.; Miggiano, R.; Massarotti, A.; Rizzi, M. Structural investigations on orotate phosphoribosyltransferase from Mycobacterium tuberculosis, a key enzyme of the de novo pyrimidine biosynthesis (2017), Sci. Rep., 7, 1180 .
Organisms: Mycobacterium tuberculosis, Mycobacterium tuberculosis H37Rv
Protein: pyrE (P9WHK9) [Mycobacterium tuberculosis, Mycobacterium tuberculosis H37Rv]
Natural substrates and products: orotate + 5-phospho-alpha-D-ribose 1-diphosphate <=> orotidine 5'-phosphate + diphosphate [Mycobacterium tuberculosis, Mycobacterium tuberculosis H37Rv]; orotidine 5'-phosphate + diphosphate <=> orotate + 5-phospho-alpha-D-ribose 1-diphosphate [Mycobacterium tuberculosis, Mycobacterium tuberculosis H37Rv]
Metals and ions: Mg2+ (required for activity, 20 mM used in assay conditions) [Mycobacterium tuberculosis]
Specific activity: 2 µmol/min/mg (crude enzyme, at pH 8.0, temperature not specified in the publication) [Mycobacterium tuberculosis]; 17 µmol/min/mg (after 8.5fold purification, at pH 8.0, temperature not specified in the publication) [Mycobacterium tuberculosis]
Thermal stability: 52 °C (melting temperature) [Mycobacterium tuberculosis]
Crystal structure: hanging drop vapor diffusion method. Enzyme in complex with phosphate: 0.1 M HEPES pH 7.5, 10% (w/v) PEG8000, 8% (v/v) ethylene glycol. Enzyme in complex with 5-phospho-alpha-D-ribose 1-diphosphate: 0.1 M HEPES pH 7.5, 10% (w/v) PEG6000, 5% (v/v) 2-methyl-2,4-pentanediol. Enzyme in complex with ferric dicitrate: 0.01 M iron(III) chloride hexahydrate, 0.1 M sodium citrate tribasic dehydrate pH 6.1, 10% (v/v) and Jeffamine M-600 [Mycobacterium tuberculosis]
Cloning: expressed in Escherichia coli BL21(DE3) cells [Mycobacterium tuberculosis]
Purification: Ni-NTA column chromatography and Sephacryl 200 gel filtration [Mycobacterium tuberculosis]
Names used: OPRT [Mycobacterium tuberculosis]; PyrE [Mycobacterium tuberculosis]; rv0382c [Mycobacterium tuberculosis]